Arabidopsis thaliana: enzymatic reactions outside pathways, EC 1.1

Source: AraCyc

Reactions:
- cortisol + NADP+ <=> cortisone + NADPH + H+ (EC 1.1.1; RXN-12085)
   enzyme: cortisol dehydrogenase, encoded by AT5G50600.1; evidence: experimental, PMID 17074428. Note: Cortisol is not expected to be a biologically relevant substrate.
   enzyme: oxidoreductase, encoded by AT5G50590.1, AT5G50690.1, AT3G47360.1, AT3G47350.2, AT4G10020.1, AT5G50700.1; evidence: computational
   enzyme: AT5G50770.1, encoded by AT5G50770.1; evidence: computational
- oxygen + an (S)-2-hydroxyarboxylate => hydrogen peroxide + a 2-oxo carboxylate (EC 1.1.3.15; S-2-HYDROXY-ACID-OXIDASE-RXN)
   enzyme: (S)-2-hydroxy-acid oxidase, encoded by AT3G14415.2, AT3G14130.1, AT3G14420.1, AT3G14150.1; evidence: computational
   enzyme: (S)-2-hydroxy-acid oxidase, encoded by AT4G18360.1; located in plastid; evidence: computational
   enzyme: glycolate oxidase, encoded by GDH (AT5G06580.1); evidence: experimental, PMID 14966218
- all-trans-retinol + NADP+ <=> all-trans-retinal + NADPH + H+ (EC 1.1.1.300; RXN-10841)
   enzyme: NADP-retinol dehydrogenase, encoded by AT5G53100.1, AT5G53090.1, AT5G04070.1, AT4G09750.1, AT4G27760.1, AT3G03330.1; evidence: computational
   enzyme: all-trans-retinol dehydrogenase, encoded by AT5G15940.2; evidence: computational
- prostaglandin E2 + NAD+ <=> H+ + NADH + 15-dehydro-prostaglandin E2 (EC 1.1.1.141; 1.1.1.141-RXN)
   enzyme: 15-hydroxyprostaglandin dehydrogenase (NAD+), encoded by AT1G49670.2; evidence: computational
- 3-(6'-methylthio)hexylmalate + NAD+ => 9-(methylthio)-2-oxononanoate + CO2 + NADH (EC 1.1.1.85; RXNQT-4174)
   enzyme: 3-isopropylmalate dehydrogenase, encoded by AtIMD2 (AT1G80560.1), AtIMD3 (AT1G31180.1); evidence: computational
   enzyme: methylthioalkylmalate dehydrogenase, encoded by AT1G31180.2; evidence: computational
   enzyme: methylthioalkylmalate dehydrogenase, encoded by AtIMD1 (AT5G14200.1); evidence: experimental, PMID 19674406
- a 3β-hydroxy-δ5-steroid + NAD+ <=> a 3-oxo-δ5-steroid + NADH + H+ (EC 1.1.1.145; 1.1.1.145-RXN)
   enzyme: 3β-hydroxy-Δ5-steroid dehydrogenase, encoded by AT3G29260.1, AT2G47130.1, AT3G29250.1, AT2G47140.1, AT2G47150.1; evidence: computational
   enzyme: steroid Delta-isomerase, encoded by AT2G47120.2; evidence: computational
- sn-glycerol 3-phosphate + FAD <=> glycerone phosphate + FADH2 (EC 1.1.99.5; RXN-6841)
   enzyme: glycerol-3-phosphate dehydrogenase, encoded by SDP6 (AT3G10370.1); located in mitochondrion; evidence: computational, experimental, PMID 12586344
- 4α-carboxy-4β-methyl-5α-cholesta-8,24-dien-3β-ol + NAD(P)+ <=> 3-dehydro-4-methylzymosterol + NAD(P)H + CO2 (EC 1.1.1.170; RXN66-313)
   enzyme: 3β-hydroxy-4α-methylcholestenecarboxylate 3-dehydrogenase (decarboxylating), encoded by AT2G33630.1; evidence: computational
   enzyme: 4α-carboxy-4β-methyl-cholest-8,24-dien-3β-ol dehydrogenase/C4-decarboxylase, encoded by AT3BETAHSD/D2 (AT2G26260.1), AT3BETAHSD/D1 (AT1G47290.2); evidence: experimental, PMID 16835224
   enzyme: 3β-hydroxysteroid dehydrogenase/C4-decarboxylase, encoded by AT3BETAHSD/D2 (AT2G26260.1); Km NAD(P)+ 3.1 µM, 4α-carboxy-4β-methyl-5α-cholesta-8,24-dien-3β-ol 204 µM; evidence: experimental, PMID 16835224. Note: The apparent Vmax for 4α-carboxy-4β-methyl-5α-cholesta-8,24-dien-3β-ol is 45 nmol.mg^-1.h^-1 [PMID 16835244].
   enzyme: 3β-hydroxysteroid dehydrogenase / C4-decarboxylase, encoded by AT3BETAHSD/D1 (AT1G47290.2); Km 4α-carboxy-4β-methyl-5α-cholesta-8,24-dien-3β-ol 274 µM, NAD(P)+ 8 µM; evidence: experimental, PMID 16835224. Note: The apparent Vmax 4α-carboxy-4β-methyl-5α-cholesta-8,24-dien-3β-ol is 113 nmol.mg^-1.h^-1 [PMID 16835244].
- testosterone + NAD(P)+ <=> androst-4-ene-3,17-dione + NAD(P)H + H+ (EC 1.1.1.51; 1.1.1.51-RXN)
   enzyme: 3(or 17)β-hydroxysteroid dehydrogenase, encoded by AT2G47130.1, AT2G47140.1, AT2G47150.1, AT3G29260.1, AT3G29250.1; evidence: computational
   enzyme: testosterone 17β dehydrogenase, encoded by AT2G47120.2; evidence: computational
- (2S,3R,4S)-4-hydroxy-L-isoleucine + NAD+ <=> (2S,3R)-2-amino-3-methyl-4-ketopentanoate + NADH + H+ (EC 1.1.1; RXN-13637)
   enzyme: 4-hydroxy-L-isoleucine dehydrogenase, encoded by AT3G01980.3; evidence: computational
- NAD(P)+ + 3β-hydroxy-4β-methyl-5α-cholest-7-ene-4α-carboxylate <=> NAD(P)H + CO2 + 4α-methyl-5α-cholest-7-en-3-one (EC 1.1.1.170; 1.1.1.170-RXN)
   enzyme: sterol-4-alpha-carboxylate 3-dehydrogenase (decarboxylating), encoded by AT3BETAHSD/D2 (AT2G26260.1), AT3BETAHSD/D1 (AT1G47290.2); evidence: experimental, PMID 16835224
   enzyme: 3β-hydroxy-4α-methylcholestenecarboxylate 3-dehydrogenase (decarboxylating), encoded by AT2G33630.1; evidence: computational
- D-glycerate + NAD(P)+ <=> tartronate semialdehyde + NAD(P)H + H+ (EC 1.1.1.60; TSA-REDUCT-RXN)
   enzyme: 2-hydroxy-3-oxopropionate reductase, encoded by AT1G71180.1, AT4G29120.1, AT1G71170.1; evidence: computational
- L-gulono-1,4-lactone + oxygen => L-ascorbate + hydrogen peroxide + H+ (EC 1.1.3.8; RXN-13689)
   enzyme: L-gulonolactone oxidase, encoded by AT5G11540.1, AT2G46760.1, AT2G46750.1, AT5G56470.1, AT2G46740.1, AT5G56490.1, AT1G32300.1; evidence: computational
- NADP+ + (+)-neomenthol <=> H+ + NADPH + (-)-menthone (EC 1.1.1.208; +-NEOMENTHOL-DEHYDROGENASE-RXN)
   enzyme: (+)-neomenthol dehydrogenase, encoded by AT3G61220.3, AT5G51030.1, AT5G61830.1, AT1G01800.1; evidence: computational
   enzyme: (+)-neomenthol dehydrogenase, encoded by SDR1 (AT3G61220.2); located in cytosol; evidence: experimental, PMID 18599651. Note: When neomenthol is used as a substrate, the enzyme can catalyze the NADP+-dependent formation of neomenthone with an optimal pH of 9.0 [PMID 18599651].
- (S)-3-hydroxybutanoyl-CoA + NAD+ <=> acetoacetyl-CoA + NADH + H+ (EC 1.1.1.35; RXN-11662)
   enzyme: 3-hydroxyacyl-CoA dehydrogenase, encoded by AT3G15290.1; evidence: computational
- (S)-2-hydroxyglutarate + an oxidized electron acceptor <=> a reduced electron acceptor + 2-oxoglutarate (EC 1.1.99.2; 2-HYDROXYGLUTARATE-DEHYDROGENASE-RXN)
   enzyme: 2-hydroxyglutarate dehydrogenase, encoded by AT3G56840.1; evidence: computational
   enzyme: L-2-hydroxyglutarate dehydrogenase, encoded by AT4G36400.1; located in mitochondrion; evidence: computational
- myo-inositol + NAD+ <=> scyllo-inosose + NADH + H+ (EC 1.1.1.18; MYO-INOSITOL-2-DEHYDROGENASE-RXN)
   enzyme: inositol 2-dehydrogenase, encoded by AT4G17370.1; evidence: computational
- NADP+ + (-)-menthol <=> H+ + (-)-menthone + NADPH (EC 1.1.1.207; --MENTHOL-DEHYDROGENASE-RXN)
   enzyme: (-)-menthol dehydrogenase, encoded by AT5G61830.1, AT3G61220.3, AT1G01800.1; evidence: computational
   enzyme: (-)-menthol dehydrogenase, encoded by SDR1 (AT3G61220.2); located in cytosol; evidence: experimental, PMID 18599651. Note: When menthone is used as a substrate, the enzyme can catalyze the NADPH-dependent formation of (+)-(3S)- neomenthol (92%) and (-)-(3R)-menthol (8%) at pH 8.0 [PMID 18599651].
- (S)-benzoin + NADP+ <=> benzil + NADPH + H+ (EC 1.1.1.320; RXN-12898)
   enzyme: benzil reductase [(S)-benzoin-forming], encoded by AT4G20760.2; evidence: computational
- a ubiquinone + sn-glycerol 3-phosphate [in] => an ubiquinol + glycerone phosphate [in] (EC 1.1.5.3; RXN0-5260; location: inner membrane (sensu Gram-negative Bacteria))
   enzyme: glycerol-3-phosphate dehydrogenase, encoded by SDP6 (AT3G10370.1); located in mitochondrion; evidence: computational, experimental, PMID 12586344
   enzyme: AT3G10370.1, encoded by SDP6 (AT3G10370.1); located in mitochondrion; evidence: computational
- NADP+ + cinnamyl alcohol <=> H+ + NADPH + cinnamaldehyde (EC 1.1.1.195; CINNAMYL-ALCOHOL-DEHYDROGENASE-RXN)
   enzyme: cinnamyl-alcohol dehydrogenase, encoded by AT1G66800.1, AT1G09480.1, AT5G19440.1, AT1G09510.1, AT1G09490.1, AT1G51410.1; evidence: computational
   enzyme: oxidoreductase, encoded by AT4G37980.1, AT2G21730.1, AT2G21890.1
   enzyme: Cinnamyl-alcohol dehydrogenase, encoded by AT1G72680.1; evidence: computational
   enzyme: cinnamyl-alcohol dehydrogenase, encoded by AT4G37990.1; evidence: computational, experimental, PMID 11038530
   enzyme: cinnamyl alcohol dehydrogenase, encoded by AtCAD5 (AT4G34230.1), AtCAD4 (AT3G19450.1)
- isobutanal + NADPH + H+ => isobutanol + NADP+ (EC 1.1.1; RXN0-7119)
   enzyme: AT3G03350.2, encoded by AT3G03350.2; evidence: computational
- a long-chain alcohol + oxygen => a long-chain aldehyde + hydrogen peroxide (EC 1.1.3.20; LONG-CHAIN-ALCOHOL-OXIDASE-RXN)
   enzyme: long-chain-alcohol oxidase, encoded by AT4G19380.2, AT1G03990.1, AT3G23410.1, AT4G28570.1; evidence: computational
- histidinol + 2 NAD+ + H2O => L-histidine + 2 NADH + 3 H+ (EC 1.1.1.23; RXN-8001)
   enzyme: histidinol dehydrogenase, encoded by HISN8 (AT5G63890.2), AT5G52490.1; evidence: computational
- D-glycerate + NADP+ <=> H+ + hydroxypyruvate + NADPH (EC 1.1.1; RXN0-300)
   enzyme: glyoxylate reductase (NADP), encoded by AT1G17650.1; evidence: experimental, PMID 18495639
- 3-(4'-methylthio)butylmalate + NAD+ => 7-(methylthio)-2-oxoheptanoate + CO2 + NADH (EC 1.1.1.85; RXNQT-4168)
   enzyme: methylthioalkylmalate dehydrogenase, encoded by AT1G31180.2; evidence: computational
   enzyme: 3-isopropylmalate dehydrogenase, encoded by AtIMD2 (AT1G80560.1), AtIMD3 (AT1G31180.1); evidence: computational
   enzyme: methylthioalkylmalate dehydrogenase, encoded by AtIMD1 (AT5G14200.1); evidence: experimental, PMID 19674406
- a sphinganine + NAD+ <=> H+ + NADH + 3-dehydrosphinganine (EC 1.1.1; RXN-12641)
   enzyme: 3-ketodihydrosphinganine (C18) reductase, encoded by AT3G06060.2; evidence: computational
   enzyme: 3-ketodihydrosphinganine reductase, encoded by TSC10B (AT5G19200.1); located in endoplasmic reticulum membrane; evidence: experimental, PMID 21421810
   enzyme: 3-ketodihydrosphinganine (C18) reductase, encoded by TSC10A (AT3G06060.1); located in endoplasmic reticulum membrane; evidence: experimental, PMID 21421810
- a 3β-hydroxy-4α-carboxysteroid + NAD(P)+ <=> a 3-oxosteroid + NAD(P)H + CO2 (EC 1.1.1.170; RXN-13926)
   enzyme: 3β-hydroxy-4α-methylcholestenecarboxylate 3-dehydrogenase (decarboxylating), encoded by AT2G33630.1, AT2G43420.1; evidence: computational
   enzyme: sterol-4-alpha-carboxylate 3-dehydrogenase (decarboxylating), encoded by AT3BETAHSD/D2 (AT2G26260.1), AT3BETAHSD/D1 (AT1G47290.2)
- 3-(7'-methylthio)heptylmalate + NAD+ => 10-(methylthio)-2-oxodecanoate + CO2 + NADH (EC 1.1.1.85; RXNQT-4178)
   enzyme: 3-isopropylmalate dehydrogenase, encoded by AtIMD2 (AT1G80560.1), AtIMD3 (AT1G31180.1); evidence: computational
   enzyme: methylthioalkylmalate dehydrogenase, encoded by AtIMD1 (AT5G14200.1); evidence: experimental, PMID 19674406
   enzyme: methylthioalkylmalate dehydrogenase, encoded by AT1G31180.2; evidence: computational
- L-iditol + NAD+ <=> keto-L-sorbose + NADH + H+ (EC 1.1.1.14; L-IDITOL-2-DEHYDROGENASE-RXN)
   enzyme: L-iditol 2-dehydrogenase, encoded by AT5G51970.1; evidence: computational
- 18-hydroxyoleoyl-CoA + NADP+ <=> 18-oxo-oleoyl-CoA + NADPH + H+ (EC 1.1.1; RXN-2121)
   enzyme: ω-hydroxy fatty acid ω-alcohol dehydrogenase, encoded by AT1G72970.1; evidence: computational, experimental, PMID 16404574
   enzyme: 18-hydroxyoleate dehydrogenase, encoded by AT5G51950.1, AT1G12570.1, AT3G56060.1, AT1G14185.1, AT5G51930.1; evidence: computational
- perakine + NADPH + H+ => raucaffrinoline + NADP+ (EC 1.1.1.317; RXN-12673)
   enzyme: AT1G60750, encoded by AT1G60750.1; evidence: computational
   enzyme: aldo-keto reductase, encoded by AT1G60690.1, AT1G60680.1, AT1G10810.1, AT1G60730.3; evidence: computational
   enzyme: oxidoreductase, encoded by AT1G60710.1; evidence: computational
- NAD(P)+ + 17β-estradiol <=> NAD(P)H + estrone + H+ (EC 1.1.1.62; ESTRADIOL-17-BETA-DEHYDROGENASE-RXN)
   enzyme: estradiol 17β-dehydrogenase, encoded by AT3G47360.1, AT5G50690.1, AT4G10020.1, AT4G09420.1, AT4G16900.1, AT3G47350.2, AT3G50560.1, AT5G50770.1, AT5G50700.1, AT5G50590.1; evidence: computational
   enzyme: AT3G47350.2, encoded by AT3G47350.2; evidence: computational
   enzyme: AT5G50700.1, encoded by AT5G50700.1; evidence: computational
   enzyme: AT3G47360.1, encoded by AT3G47360.1; evidence: computational
   enzyme: AT5G50600.1, encoded by AT5G50600.1; evidence: computational
   enzyme: AT5G50590.1, encoded by AT5G50590.1; evidence: computational
   enzyme: AT5G50690.1, encoded by AT5G50690.1; evidence: computational
   enzyme: AT4G10020.1, encoded by AT4G10020.1; evidence: computational
   enzyme: estradiol-17β dehydrogenase / estrone reductase, encoded by AT5G50600.1; evidence: experimental, PMID 17074428. Note: Evidence from an in vitro assay and a fraction from seed oil bodies, HSD1 was shown to be able to catalyze both the dehydrogenase and reductase reactions using estradiol-17β and estrone [PMID 17074428]. Neither of these compounds are expected to be biologically relevant substrates.
   enzyme: AT5G50770.1, encoded by AT5G50770.1; evidence: computational
- a secondary alcohol + NAD+ <=> a ketone + NADH + H+ (EC 1.1.1.1; RXN-12448)
   enzyme: alcohol dehydrogenase, encoded by AT1G64710.1, AT1G32780.1, AT5G24760.1, AT1G22430.1, AT5G42250.1, AT1G22440.1, AT5G43940.2, AT4G22110.1; evidence: computational
   enzyme: alcohol dehydrogenase, encoded by ADH (AT1G77120.1)
- succinate semialdehyde + NADH + H+ => 4-hydroxybutanoate + NAD+ (EC 1.1.1.61; 4-HYDROXYBUTYRATE-DEHYDROGENASE-RXN)
   enzyme: 4-hydroxybutyrate dehydrogenase, encoded by AT3G25530.1; evidence: computational
- 2-phenylethanol + NADP+ <=> phenylacetaldehyde + NADPH + H+ (EC 1.1.1; RXN-13536)
   enzyme: phenylacetaldehyde reductase, encoded by AT1G09500.1; evidence: computational
- NADP+ + 4-hydroxybutanoate <=> H+ + NADPH + succinate semialdehyde (EC 1.1.1; RXN-11002)
   enzyme: succinate semialdehyde reductase, encoded by AT5G63620.1; evidence: computational
- a sugar alcohol + NAD(P)+ <=> an aldose + NAD(P)H + H+ (EC 1.1.1.21; ALDEHYDE-REDUCTASE-RXN)
   enzyme: aldehyde reductase, encoded by AKR4C8 (AT2G37760.2); located in cytosol; evidence: computational
   enzyme: aldehyde reductase, encoded by AT5G01670.2; evidence: computational
- L-arabitol + NAD+ <=> aldehydo-L-arabinose + NADH + H+ (EC 1.1.1.21; RXN-14102)
   enzyme: aldehyde reductase, encoded by AKR4C8 (AT2G37760.2); located in cytosol; evidence: computational
- (2R,3S)-3-isopropylmalate + NAD+ => 4-methyl-2-oxopentanoate + CO2 + NADH (EC 1.1.1.85; RXN-13158)
   enzyme: 3-isopropylmalate dehydrogenase, encoded by AT1G68490.1, AtIMD3 (AT1G31180.1), AtIMD2 (AT1G80560.1), AtIMD1 (AT5G14200.1); evidence: computational
   enzyme: isopropylmalate dehydrogenase, encoded by AT1G80555.2, AT1G31180.2; evidence: computational
- a primary alcohol + NAD+ <=> an aldehyde + NADH + H+ (EC 1.1.1.1; ALCOHOL-DEHYDROG-GENERIC-RXN)
   enzyme: alcohol dehydrogenase, encoded by AT1G64710.1, AT5G42250.1, AT4G22110.1, AT5G43940.2, AT1G22440.1, AT5G24760.1, AT1G32780.1, AT1G22430.1; evidence: computational
   enzyme: alcohol dehydrogenase, encoded by AT2G29350.1; evidence: author statement, PMID 11850411
   enzyme: alcohol dehydrogenase, encoded by ADH (AT1G77120.1)
- glycolate + NAD+ <=> H+ + NADH + glyoxylate (EC 1.1.1.26; GLYCOLATE-REDUCTASE-RXN)
   enzyme: glyoxylate reductase, encoded by AT3G25530.1; evidence: computational
   enzyme: glycolate dehydrogenase, encoded by AT2G04137.1; evidence: computational
- NADP+ + dTDP-β-L-rhamnose <=> H+ + NADPH + dTDP-4-dehydro-β-L-rhamnose (EC 1.1.1.133; DTDPDEHYRHAMREDUCT-RXN)
   enzyme: dTDP-4-dehydrorhamnose reductase, encoded by AT4G00560.4; evidence: computational
   enzyme: dTDP-4-dehydrorhamnose reductase, encoded by NRS/ER (AT1G63000.1); evidence: experimental, PMID 15020741
- a secondary alcohol + NADP+ <=> a ketone + NADPH + H+ (EC 1.1.1.184; CARBONYL-REDUCTASE-NADPH-RXN)
   enzyme: carbonyl reductase (NADPH), encoded by AT3G03330.1; evidence: computational
- sn-glycerol 3-phosphate + ubiquinone-8 <=> ubiquinol-8 + glycerone phosphate (EC 1.1.5.3; GLYC3PDEHYDROG-RXN)
   enzyme: glycerol-3-phosphate dehydrogenase, encoded by SDP6 (AT3G10370.1); located in mitochondrion; evidence: computational, experimental, PMID 12586344
- xylitol + NAD+ <=> L-xylulose + NADH + H+ (EC 1.1.1.15; RXN-11825)
   enzyme: xylitol dehydrogenase, encoded by AT5G51970.1; evidence: experimental, PMID 23498864
   enzyme: D-iditol 2-dehydrogenase, encoded by AT5G51970.1; evidence: computational
- NADP+ + salutaridinol <=> H+ + NADPH + salutaridine (EC 1.1.1.248; 1.1.1.248-RXN)
   enzyme: salutaridine:NADPH 7-oxidoreductase, encoded by AT3G59710.2; evidence: computational
- D-galactopyranose + oxygen => D-galacto-hexodialdose + hydrogen peroxide (EC 1.1.3.9; GALACTOSE-OXIDASE-RXN)
   enzyme: galactose oxidase, encoded by AT1G14430.1, AT5G19580.1, AT1G75620.1, AT1G19900.1, AT3G53950.1, AT3G57620.1, AT1G67290.1; evidence: computational
- H+ + oxaloacetate => pyruvate + CO2 (EC 1.1.1.38, 4.1.1.3; OXALODECARB-RXN)
   enzyme: malate dehydrogenase (oxaloacetate-decarboxylating), encoded by AT5G16450.1, AT3G02770.1; evidence: computational
   enzyme: oxaloacetate decarboxylase, encoded by AT5G56260.3; evidence: computational
- (2E,6E)-farnesol + NAD+ <=> (2E,6E)-farnesal + NADH + H+ (EC 1.1.1.354; RXN-13748)
   enzyme: Farnesol dehydrogenase (NAD(+)), encoded by AT1G16720.2, AT2G21280.2; evidence: computational
   enzyme: farnesol dehydrogenase (NAD+), encoded by AT4G33360.1; evidence: computational
- 2 oxidized c-type cytochrome + (R)-lactate <=> pyruvate + 2 reduced c-type cytochrome + 2 H+ (EC 1.1.2.4; D-LACTATE-DEHYDROGENASE-CYTOCHROME-RXN)
   enzyme: D-lactate dehydrogenase (cytochrome), encoded by GDH (AT5G06580.1); located in plastid; evidence: computational
- 2'-deoxymugineate + NAD(P)+ <=> 3''-deamino-3''-oxonicotianamine + NAD(P)H + H+ (EC 1.1.1.285; 1.1.1.285-RXN)
   enzyme: 3"-deamino-3"-oxonicotianamine reductase, encoded by AT1G59950.1, AT1G59960.1; evidence: computational
- ribitol + NAD+ <=> D-ribulose + NADH + H+ (EC 1.1.1.56; RIBITOL-2-DEHYDROGENASE-RXN)
   enzyme: ribitol dehydrogenase, encoded by AT5G51970.1; evidence: experimental, PMID 23498864
   enzyme: ribitol 2-dehydrogenase, encoded by AT5G51970.1; evidence: computational
- NADP+ + pseudotropine <=> H+ + NADPH + tropinone (EC 1.1.1.236; TROPINONE-REDUCTASE-RXN)
   enzyme: tropinone reductase II, encoded by AT2G29340.1, AT2G29330.1, AT2G30670.1, AT2G29260.1, AT2G29150.1, AT2G29320.1, AT2G29300.2, AT2G29370.1, AT1G07440.1, AT2G29170.1, AT2G29290.2, AT1G07450.1, AT2G29310.1, AT5G06060.1, AT2G29360.1; evidence: computational
   enzyme: alcohol dehydrogenase, encoded by AT2G29350.1
- NADP+ + an 11-β-hydroxysteroid <=> NADPH + an 11-oxosteroid + H+ (EC 1.1.1.146; 11-BETA-HYDROXYSTEROID-DEHYDROGENASE-RXN)
   enzyme: 11β-hydroxysteroid dehydrogenase, encoded by AT5G50590.1, AT3G47350.2, AT5G50770.1, AT4G10020.1, AT5G50700.1, AT3G47360.1, AT5G50600.1, AT5G50690.1; evidence: computational
- L-threo-sphinganine + NADP+ <=> H+ + NADPH + 3-dehydrosphinganine (EC 1.1.1.102; RXN-12645)
   enzyme: 3-dehydrosphinganine reductase, encoded by TSC10B (AT5G19200.1); located in endoplasmic reticulum membrane; evidence: computational
   enzyme: 3-ketodihydrosphinganine (C18) reductase, encoded by TSC10A (AT3G06060.1); located in endoplasmic reticulum membrane; evidence: experimental, PMID 21421810
   enzyme: 3-ketodihydrosphinganine (C18) reductase, encoded by AT3G06060.2; evidence: computational
- H+ + NADPH + glyoxylate => glycolate + NADP+ (EC 1.1.1.79; GLYOXYLATE-REDUCTASE-NADP+-RXN)
   enzyme: glyoxylate reductase (NADP+), encoded by HPR2 (AT1G79870), HPR3 (AT1G12550), AT3G25530.1, AT2G45630.2, AT5G28310.1; evidence: computational
   enzyme: glyoxylate reductase (NADP), encoded by AT1G17650.1; evidence: experimental, PMID 18495639
- a (2R,3R)-dihydroflavonol + NADPH + H+ => a (2R,3S,4S)-leucoanthocyanidin + NADP+ (EC 1.1.1.219; RXN-17678)
   enzyme: cinnamyl-alcohol dehydrogenase, encoded by AT4G27250.1
- D-glucopyranose + an oxidized electron acceptor <=> D-glucono-1,5-lactone + a reduced electron acceptor (EC 1.1.99.35; RXN-11334)
   enzyme: soluble quinoprotein glucose dehydrogenase, encoded by AT5G62630.1, AT1G74790.1; evidence: computational
- an aldehyde + NADPH + H+ => an alcohol + NADP+ (EC 1.1.1.2; ALCOHOL-DEHYDROGENASE-NADPORNOP+-RXN)
   enzyme: alcohol dehydrogenase (NADP+), encoded by AT3G03350.2; evidence: computational
- NADP+ + sphinganine (C20) <=> H+ + NADPH + 3-dehydrosphinganine (C20) (EC 1.1.1.102; RXN-12642)
   enzyme: 3-ketodihydrosphinganine (C20) reductase, encoded by TSC10A (AT3G06060.1); located in endoplasmic reticulum membrane; evidence: experimental
   enzyme: 3-ketodihydrosphinganine reductase (C20), encoded by TSC10B (AT5G19200.1); located in endoplasmic reticulum membrane; evidence: experimental, PMID 21421810
   enzyme: 3-ketodihydrosphinganine (C20) reductase, encoded by AT3G06060.2; evidence: computational
- D-glycerate + NAD+ <=> H+ + tartronate semialdehyde + NADH (EC 1.1.1; RXN0-5289)
   enzyme: AT4G29120.1, encoded by AT4G29120.1; evidence: computational
- 3-(3'-methylthio)propylmalate + NAD+ => 6-(methylthio)-2-oxohexanoate + CO2 + NADH (EC 1.1.1.85; RXNQT-4165)
   enzyme: 3-isopropylmalate dehydrogenase, encoded by AtIMD3 (AT1G31180.1), AtIMD2 (AT1G80560.1); evidence: computational
   enzyme: methylthioalkylmalate dehydrogenase, encoded by AtIMD1 (AT5G14200.1); evidence: experimental, PMID 19674406
   enzyme: methylthioalkylmalate dehydrogenase, encoded by AT1G31180.2; evidence: computational
- 4'-methoxyisoflavan-2',4,7-triol + NADP+ <=> (3R)-vestitone + NADPH + H+ (EC 1.1.1.348; RXN-3601)
   enzyme: oxidoreductase, acting on CH-OH group of donors, encoded by AT2G45400.1; evidence: computational
- an oxidized electron acceptor + sn-glycerol 3-phosphate <=> a reduced electron acceptor + glycerone phosphate (EC 1.1.99.5; GLYCEROL-3-PHOSPHATE-DEHYDROGENASE-RXN)
   enzyme: glycerol-3-phosphate dehydrogenase, encoded by SDP6 (AT3G10370.1); located in mitochondrion; evidence: computational, experimental, PMID 12586344
- NADP+ + tropine <=> NADPH + tropinone + H+ (EC 1.1.1.206; TROPINE-DEHYDROGENASE-RXN)
   enzyme: tropinone reductase I, encoded by AT2G29320.1, AT2G29170.1, AT2G29150.1, AT2G29370.1, AT2G30670.1, AT2G29300.2, AT2G29340.1, AT2G29310.1, AT5G06060.1, AT2G29330.1, AT2G29360.1, AT1G07440.1, AT2G29290.2, AT2G29260.1, AT1G07450.1; evidence: computational
   enzyme: alcohol dehydrogenase, encoded by AT2G29350.1
- galactitol + NADP+ <=> D-galactopyranose + NADPH + H+ (EC 1.1.1.21; RXN-12078)
   enzyme: galactose reductase, encoded by AKR4C9 (AT2G37770.2); Km β-D-galactose 121000 µM; located in chloroplast; evidence: experimental, PMID 19616008. Note: The kcat for AKR4C9 for this reaction is 30 +/- 14 min^-1 and the kcat/Km is 0.25 min^-1 mM^-1 [PMID 19616008].
   enzyme: aldehyde reductase, encoded by AT3G53880.1, AT5G62420.1, AT2G37790.1; evidence: computational
   enzyme: aldehyde reductase, encoded by AKR4C8 (AT2G37760.2); located in cytosol; evidence: computational
- H+ + NADPH + 1-palmitoylglycerone 3-phosphate => NADP+ + 1-palmitoylglycerol 3-phosphate (EC 1.1.1.101; ACYLGLYCERONE-PHOSPHATE-REDUCTASE-RXN)
   enzyme: acylglycerone-phosphate reductase, encoded by AT5G65205.1, AT5G10050.1; evidence: computational
- a uridine in tRNA + NADPH + H+ => a 5,6-dihydrouridine in tRNA + NADP+ (EC 1.1.1; RXN0-1281)
   enzyme: dihydrouridine synthase, encoded by AT3G63510.1, AT5G47970.1; evidence: computational
- butan-1-ol + NADP+ <=> H+ + butan-1-al + NADPH (EC 1.1.1; ENZRXN-201-RXN)
   enzyme: aldehyde reductase (chloroplastic), encoded by ChlADR (AT3G04000.1); evidence: computational
   enzyme: oxidoreductase, encoded by AT3G05260.1, AT3G53880.1, AT2G37790.1, AT1G54870.1, AT3G03980.1, AT4G13180.1, AT5G62420.1; evidence: computational
   enzyme: butanal reductase, encoded by AT1G54870.2, AT5G18210.2, AT3G61220.3; evidence: computational
   enzyme: butanal reductase, encoded by AKR4C9 (AT2G37770.2); Km butan-1-al 6900 µM; located in chloroplast; evidence: experimental, PMID 21169366. Note: The kcat for AKR for this reaction is 21 s^-1 and the kcat/Km is 3.0 s^-1 mM^-1 [PMID 21169366].
   enzyme: butanal reductase, encoded by AT1G54870.1; Km butan-1-al 10000 µM; evidence: experimental, PMID 21169366. Note: The kcat for ChlADR for this reaction is 4.3 s^-1 and the kcat/Km is 0.43 s^-1 mM^-1 [PMID 21169366].
   enzyme: aldo-keto reductase family 4 member C9, encoded by AKR4C9 (AT2G37770.2); located in chloroplast; evidence: computational
   enzyme: butanal reducatase, encoded by ChlADR (AT3G04000.1); Km butan-1-al 7800 µM; evidence: experimental, PMID 21169366. Note: The kcat for ChlADR for this reaction is 29.6 s^-1 and the kcat/Km is 3.8 s^-1 mM^-1 [PMID 21169366].
   enzyme: butanal reductase, encoded by SDR2 (AT2G24190.2); Km butan-1-al 40000 µM; evidence: experimental, PMID 21169366. Note: The kcat for ADR for this reaction is 9.1 s^-1 and the kcat/Km is 0.23 s^-1 mM^-1 [PMID 21169366].
   enzyme: aldehyde reductase, encoded by SDR2 (AT2G24190.2); evidence: computational
   enzyme: aldehyde reductase (cytosolic), encoded by SDR1 (AT3G61220.2); located in cytosol; evidence: computational
- 5-α-androstan-3β,17β-diol + NADP+ <=> 17-β-hydroxy-5-α-androstan-3-one + NADPH + H+ (EC 1.1.1.210; 1.1.1.210-RXN)
   enzyme: 5α-dihydrotestosterone reductase, encoded by AKR4C9 (AT2G37770.2); Km 5-α-androstan-3β,17β-diol 60 µM; located in chloroplast; evidence: experimental, PMID 19616008. Note: This is not expected to be a biologically relevant substrate.  The kcat for AKR4C9 for this reaction is 0.15 +/- 0.01 min^-1 and the kcat/Km is 2.56 min^-1 mM^-1 [PMID 19616008].
   enzyme: 3β(or 20α)-hydroxysteroid dehydrogenase, encoded by AKR4C9 (AT2G37770.2); located in chloroplast; evidence: computational
   enzyme: 3β(or 20α)-hydroxysteroid dehydrogenase, encoded by AT3G53880.1, AT2G37790.1, AT2G37760.1, AT5G62420.1; evidence: computational
   enzyme: 5α-dihydrotestosteron reductase, encoded by AKR4C8 (AT2G37760.2); Km 5-α-androstan-3β,17β-diol 147 µM; located in cytosol; evidence: experimental, PMID 19616008. Note: This is not expected to be a biologically relevant substrate.  The kcat for AKR4C8 for this reaction is 8 +/- 2 min^-1 and the kcat/Km is 58 min^-1 mM^-1 [PMID 19616008].
- a polyhydroxylated tetraketide α-pyrone + NADP+ <=> a hydroxylated tetraketide α-pyrone + NADPH + H+ (EC 1.1.1; RXN-12182)
   enzyme: oxidoreductase, encoded by AT1G25460.1; evidence: computational
   enzyme: tetraketide α-pyrone reductase, encoded by TKPR1 (AT4G35420.1), TKPR2 (AT1G68540.1); evidence: experimental, PMID 21193572. Note: Recombinant proteins of TKPR1 and TKPR2, expressed in E. coli, showed catalytic activity towards tetraketide but not triketide α-pyrones. TKPR2 is more active than TKPR1.   TKPR1 and TKPR2 are specifically expressed in tapetum cells and they are tightly co-expressed with ACOS5, PKSA and PKSB. Mutants of TKPR1 or TKPR2 showed defects in pollen exine layer.
- NAD(P)+ + D-glycerate <=> NAD(P)H + hydroxypyruvate + H+ (EC 1.1.1.81; HYDROXYPYRUVATE-REDUCTASE-RXN)
   enzyme: hydroxypyruvate reductase, encoded by AT5G28310.1, AT1G72190.1, AT2G45630.2, HPR2 (AT1G79870), HPR3 (AT1G12550), AT1G01510.1; evidence: computational
   enzyme: hydroxypyruvate reductase, encoded by AT1G68010.2; located in peroxisome, chloroplast; evidence: computational
- 1-oleoyl-2-lyso-glycerone phosphate + NADPH + H+ => 1-oleyl-2-lyso-phosphatidate + NADP+ (EC 1.1.1.101; RXN-15046)
   enzyme: acylglycerone-phosphate reductase, encoded by AT5G10050.1, AT5G65205.1; evidence: computational
- acetoacetyl-CoA + NADPH + H+ => (S)-3-hydroxybutanoyl-CoA + NADP+ (EC 1.1.1.157; 3-HYDROXYBUTYRYL-COA-DEHYDROGENASE-RXN)
   enzyme: 3-hydroxybutyryl-CoA dehydrogenase, encoded by AT3G15290.1; evidence: computational
- L-arabitol + NADP+ <=> L-arabinopyranose + NADPH + H+ (EC 1.1.1.21; RXN-8772)
   enzyme: aldehyde reductase, encoded by AKR4C8 (AT2G37760.2); located in cytosol; evidence: computational
- 3-(5'-methylthio)pentylmalate + NAD+ => 8-(methylthio)-2-oxooctanoate + CO2 + NADH (EC 1.1.1.85; RXNQT-4171)
   enzyme: 3-isopropylmalate dehydrogenase, encoded by AtIMD2 (AT1G80560.1), AtIMD3 (AT1G31180.1); evidence: computational
   enzyme: methylthioalkylmalate dehydrogenase, encoded by AT1G31180.2; evidence: computational
   enzyme: methylthioalkylmalate dehydrogenase, encoded by AtIMD1 (AT5G14200.1); evidence: experimental, PMID 19674406
- (24R,25R)-3α,7α,12α,24-tetrahydroxy-5β-cholestanoyl CoA + NAD+ <=> H+ + 3α,7α,12α-trihydroxy-24-oxo-5-β-cholestanoyl CoA + NADH (EC 1.1.1; RXN-9799)
   enzyme: AT5G42890.1, encoded by AT5G42890.1; evidence: computational
- D-xylopyranose + NADP+ <=> H+ + NADPH + D-xylonolactone (EC 1.1.1.179; D-XYLOSE-1-DEHYDROGENASE-NADP+-RXN)
   enzyme: D-xylose 1-dehydrogenase (NADP+), encoded by AT1G34200.1; evidence: computational
- D-arabinono-1,4-lactone + oxygen => dehydro-D-arabinono-1,4-lactone + hydrogen peroxide (EC 1.1.3.37; 1.1.3.37-RXN)
   enzyme: D-arabinono-1,4-lactone oxidase, encoded by AT2G46740.1, AT1G32300.1, AT2G46760.1, AT5G56470.1, AT5G11540.1, AT5G56490.1, AT2G46750.1; evidence: computational
- a phenol + NADP+ <=> an aromatic aldehyde + NADPH + H+ (EC 1.1.1.91; ARYL-ALCOHOL-DEHYDROGENASE-NADP+-RXN)
   enzyme: aromatic alcohol dehydrogenase, encoded by AT4G37990.1; evidence: experimental, PMID 11038530. Note: Reduced benzaldehyde and its derivatives in a NADPH-dependent manner. The corresponding alcohols were poor substrates [PMID 11038530].
- 10-hydroxy-α-humulene + NAD+ <=> zerumbone + NADH + H+ (EC 1.1.1.326; RXN-10629)
   enzyme: oxidoreductase, encoded by AT4G03140.1; evidence: computational
